Reaction: 4-aminoimidazole (MNXM1092486) + H(+) (MNXM1) + H2O (WATER) = imidazol-4-one (MNXM2481) + NH4(+) (MNXM729302)
Mass and charge balanced.

The same reaction in each source database:
- KEGG: 5-Aminoimidazole + H2O <=> Imidazolone + Ammonia
- MetaCyc: 4-aminoimidazole + H2O + H+ => ammonium + 3,5-dihydro-4H-imidazol-4-one
- Rhea: 4-aminoimidazole + H2O + H(+) = imidazol-4-one + NH4(+)
- ModelSEED: H2O + Aminoimidazole = NH3 + Imidazolone
- ModelSEED: H2O + Aminoimidazole = Imidazolone + NH4+

Names: 4-aminoimidazole aminohydrolase; 4-aminoimidazole deaminase; 4-aminoimidazole hydrolase; R04731; aminoimidazolase
EC numbers: 3.5.4.8 (aminoimidazolase)
Source identifiers: KEGG R04731, MetaCyc R13-RXN, Rhea 22348, ModelSEED rxn03234, ModelSEED rxn47238
MetaNetX MNXR116182
